Curated chemical-gene interactions, Comparative Toxicogenomics Database
Organism: Homo sapiens

The compound results in increased expression of mRNA:
- CASP3, H2AX, PARP1 (PMID 29117515)
- PTGS2 (PMID 14742690)

The compound results in increased activity of protein:
- ANXA5, CASP3 (PMID 10090950)
- HSF1 (PMID 10328874)

The compound results in increased expression of protein:
- MCL1 (PMID 10090950)
- PTGS2 (PMID 14742690)
- SCARB1 (PMID 16816107)

The compound results in decreased activity of protein:
- CDKN1A (PMID 15190207)
- PEPD (PMID 16991207)

The compound results in increased cleavage of protein:
- GSN, PARP1 (PMID 10090950)

The compound results in decreased expression of mRNA:
- HSPA7, IL1B (PMID 10328874)

The compound results in decreased expression of protein:
- SCARB1 (PMID 16816107)

Interactions in context:
- the compound promotes the reaction [[epothilone A co-treated with Metformin] results in increased expression of CASP3 mRNA] (PMID 29117515)
- the compound promotes the reaction [Metformin results in increased expression of CASP3 mRNA] (PMID 29117515)
- the compound inhibits the reaction [Lipopolysaccharides results in increased expression of CXCL8 mRNA] (PMID 10328874)
- the compound inhibits the reaction [Lipopolysaccharides results in increased expression of ICAM1 mRNA] (PMID 10328874)
- the compound inhibits the reaction [Palmitates results in increased phosphorylation of IKBKB protein] (PMID 23504962)
- the compound inhibits the reaction [Lipopolysaccharides results in increased expression of IL10 mRNA] (PMID 10328874)
- the compound inhibits the reaction [Lipopolysaccharides results in increased expression of and results in increased secretion of IL1B protein] (PMID 10328874)
- the compound inhibits the reaction [Lipopolysaccharides results in increased expression of IL1B mRNA] (PMID 10328874)
- the compound affects the reaction [IL4 results in increased activity of STAT6 protein] (PMID 19767084)
- the compound inhibits the reaction [IL4 results in increased phosphorylation of STAT6 protein] (PMID 19767084)
- the compound inhibits the reaction [Palmitates results in increased secretion of IL6 protein] (PMID 23504962)
- the compound inhibits the reaction [Palmitates inhibits the reaction [INS protein results in increased chemical synthesis of Nitric Oxide]] (PMID 23504962)
- the compound inhibits the reaction [Palmitates inhibits the reaction [INS protein results in increased phosphorylation of IRS1 protein]] (PMID 23504962)
- the compound inhibits the reaction [Palmitates inhibits the reaction [INS protein results in increased phosphorylation of NOS3 protein]] (PMID 23504962)
- the compound inhibits the reaction [Palmitates results in increased phosphorylation of IRS1 protein] (PMID 23504962)
- the compound inhibits the reaction [Lipopolysaccharides results in increased degradation of NFKBIA protein] (PMID 16936242)
- the compound inhibits the reaction [epothilone A results in increased expression of PARP1 mRNA] (PMID 29117515)
- the compound promotes the reaction [Metformin results in increased expression of PARP1 mRNA] (PMID 29117515)
- the compound inhibits the reaction [Lipopolysaccharides results in increased expression of RELA protein] (PMID 10328874)
- the compound inhibits the reaction [Palmitates results in increased phosphorylation of RELA protein] (PMID 23504962)
- the compound inhibits the reaction [Lipopolysaccharides results in increased expression of and results in increased secretion of TNF protein] (PMID 10328874)
- the compound inhibits the reaction [Lipopolysaccharides results in increased expression of TNF mRNA] (PMID 10328874)
- the compound inhibits the reaction [Palmitates results in increased secretion of TNF protein] (PMID 23504962)

Effects on cell and tissue processes:
- the compound inhibits the reaction [Palmitates inhibits the reaction [INS protein results in increased activation of protein kinase B activity]], in Human Umbilical Vein Endothelial Cells (PMID 23504962)
- the compound results in increased apoptotic DNA fragmentation, in B-Lymphocytes (PMID 9694730)
- the compound results in increased apoptotic DNA fragmentation, in Synovial Membrane, Cells (PMID 12542898)
- CSF2 protein inhibits the reaction [the compound results in increased apoptotic process], in Neutrophils, Cells, Cultured (PMID 16936242)
- Daunorubicin promotes the reaction [the compound results in increased apoptotic process], in Cell Line, Tumor (PMID 10090950)
- the compound inhibits the reaction [Lipopolysaccharides results in decreased apoptotic process], in Neutrophils, Cells, Cultured (PMID 16936242)
- the compound promotes the reaction [TNF protein results in increased apoptotic process], in Neutrophils, Cells, Cultured (PMID 16936242)
- the compound promotes the reaction [Zymosan results in increased apoptotic process], in Neutrophils, Cells, Cultured (PMID 16936242)
- the compound results in increased apoptotic process, in U937 Cells (PMID 10090950)
- the compound results in increased apoptotic process, in HL-60 Cells (PMID 10090950)
- the compound results in increased apoptotic process, in Cell Line, Tumor (PMID 10090950)
- the compound results in increased apoptotic process, in B-Lymphocytes (PMID 9694730)
- the compound results in increased apoptotic process, in Synovial Membrane, Cells (PMID 12542898)
- the compound results in increased apoptotic process, in Neutrophils, Cells, Cultured (PMID 16936242)
- the compound results in decreased cell population proliferation, in Synovial Membrane, Cells (PMID 12542898)
- the compound results in increased membrane lipid catabolic process, in Erythrocytes, Membranes (PMID 9703209)
- [the compound results in increased negative regulation of G1/S transition of mitotic cell cycle] which results in increased mitotic G1 phase, in Hep G2 Cells (PMID 29117515)
- [the compound results in increased negative regulation of G1/S transition of mitotic cell cycle] which results in increased mitotic G1 phase, in Ovary, Cell Line, Tumor (PMID 29117515)
- [the compound results in increased negative regulation of G1/S transition of mitotic cell cycle] which results in decreased mitotic S phase, in Hep G2 Cells (PMID 29117515)
- [the compound results in increased negative regulation of G1/S transition of mitotic cell cycle] which results in decreased mitotic S phase, in Ovary, Cell Line, Tumor (PMID 29117515)
- the compound results in increased negative regulation of G1/S transition of mitotic cell cycle, in Hep G2 Cells (PMID 29117515)
- the compound results in increased negative regulation of G1/S transition of mitotic cell cycle, in Ovary, Cell Line, Tumor (PMID 29117515)
- the compound inhibits the reaction [lipopolysaccharide, E. coli O26-B6 results in increased positive regulation of NF-kappaB transcription factor activity], in Blood, Leukocytes, Mononuclear (PMID 10101034)
- the compound promotes the reaction [[epothilone A co-treated with Metformin] results in increased positive regulation of reactive oxygen species biosynthetic process], in Hep G2 Cells (PMID 29117515)
- the compound promotes the reaction [[epothilone A co-treated with Metformin] results in increased positive regulation of reactive oxygen species biosynthetic process], in Ovary, Cell Line, Tumor (PMID 29117515)
- the compound results in increased positive regulation of reactive oxygen species biosynthetic process, in Hep G2 Cells (PMID 29117515)
- the compound results in increased positive regulation of reactive oxygen species biosynthetic process, in Ovary, Cell Line, Tumor (PMID 29117515)
- [the compound affects the susceptibility to [epothilone A co-treated with Metformin]] which affects regulation of mitotic cell cycle, in Ovary, Cell Line, Tumor (PMID 29117515)
- [the compound affects the susceptibility to [epothilone A co-treated with Metformin]] which affects regulation of mitotic cell cycle, in Hep G2 Cells (PMID 29117515)
- [the compound affects the susceptibility to epothilone A] which affects regulation of mitotic cell cycle, in Hep G2 Cells (PMID 29117515)
- [the compound affects the susceptibility to epothilone A] which affects regulation of mitotic cell cycle, in Ovary, Cell Line, Tumor (PMID 29117515)
- [the compound affects the susceptibility to Metformin] which affects regulation of mitotic cell cycle, in Hep G2 Cells (PMID 29117515)
- [the compound affects the susceptibility to Metformin] which affects regulation of mitotic cell cycle, in Ovary, Cell Line, Tumor (PMID 29117515)

Compound: Sodium Salicylate (MeSH D012980)
